A glycan

Properties:
- Composition: (Gal)5 (LRha)2 (*)2

This glycan is (Gal)5 (LRha)2 (*)2.
KEGG glycan G12639

Cross-references:
- GlyTouCan: G13958SU
- JCGGDB: JCGG-STR016597

References:
- Bubb WA et al. Structural characterisation of the exocellular polysaccharide produced by Streptococcus thermophilus OR 901. Carbohydr Res 301:41-50 (1997) PMID:9228738
